Tex10: innate immunity interactions
Curated in InnateDB. Organism: Mus musculus.

Eed interacts with Tex10 (physical association). coimmunoprecipitation, stem cell, embryo, PMID 24457600; affinity chromatography technology, PMID 24457600